Relations of Homo sapiens MBL1P in Comparative Toxicogenomics Database, through Pathway Commons

MBL1P is affected by 2,3,7,8-tetrachlorodibenzodioxine [PMID 22574217]; N,N-diethyl-m-toluamide [PMID 28991164]; S-(1,2-dichlorovinyl)-L-cysteine [PMID 35811015]; benzo[a]pyrene [PMID 27901495]; butanal [PMID 26079696]; fipronil [PMID 28991164]; lead(0) [PMID 31636367]; lipopolysaccharide [PMID 35811015]; silicon dioxide [PMID 25895662].